KIF13B (Homo sapiens): relations recorded in Comparative Toxicogenomics Database
Pathway Commons computed the links between genes from records about chemicals. Many just mean that two genes share a chemical or a treatment in the cited papers.

KIF13B has its state changed by AQP7 [PMID 11972053, 32406909]; AQP9 [PMID 11972053, 19341753, 32406909]; AS3MT [PMID 28537708, 32406909]; CTSL [PMID 23968587, 32406909]; GSTO1 [PMID 16930657, 32406909]; PNP [PMID 12928150, 19248796, 32406909]; SLCO1B1 [PMID 16479312, 32406909].
KIF13B is affected by 17beta-hydroxy-5alpha-androstan-3-one [PMID 29581250]; 4,4'-sulfonyldiphenol [PMID 31601247]; Arsenic Trioxide [PMID 20458559]; FR900359 [PMID 37730182]; Lactic Acid [PMID 30851411]; acrylamide [PMID 32763439]; aflatoxin B1 [PMID 20106945, 22100608, 30157460]; arsenite(3-) [PMID 32406909]; benzo[a]pyrene [PMID 20064835, 27901495, 32234424]; bisphenol A [PMID 31601247]; butanal [PMID 26079696]; carbamazepine [PMID 25979313]; ceric oxide [PMID 24821434]; cisplatin [PMID 27392435]; clozapine [PMID 34122009]; coumarin [PMID 35688186]; doxorubicin [PMID 29803840]; entinostat [PMID 27188386]; exemestane [PMID 17254854]; fulvestrant [PMID 31601247]; ivermectin [PMID 32959892]; menadione [PMID 20044591]; paracetamol [PMID 21420995]; pentanal [PMID 26079696]; progesterone [PMID 21795739].
KIF13B is affected by silicon dioxide [PMID 25895662]; sunitinib [PMID 31533062]; toluene [PMID 28245982]; trichostatin A [PMID 28542535]; urethane [PMID 28818685]; valproic acid [PMID 23527032, 29154799].
KIF13B is in a complex with G3BP1.